Organism: Pseudoalteromonas atlantica T6c
Source: RegPrecise 3
Regulator type: Transcription factor
Regulation mode: repressor
Size: 14 genes in 7 operons
Method: comparative genomics reconstruction; positions are relative to the first gene's start codon

Regulated operons:
Operon COG4525-COG1277-PF12040-foxA
  Sites: TTATCGTTATAATATAACATAGC at -62 (score 5.8); ATTATGTTATATTATAACGATAC at -32 (score 6.2)
  COG4525 (Patl_3773): ABC transporter ATP-binding protein
  COG1277 (Patl_3774): hypothetical protein
  PF12040 (Patl_3775): Gll1302 protein
  foxA (Patl_3776): TonB-dependent siderophore receptor
Operon PF05787
  Site: ATTATGTGATAACATAACATTTT at -58 (score 5.8)
  PF05787 (Patl_0331): hypothetical protein
Operon zbp-zur2-Patl_0298-yciC-PF08856
  Sites: GTGATGTTATATTGTATCATTTA at -204 (score 5.4); GTTATGTTATATTGTAACCAATT at -175 (score 4.9)
  zbp (Patl_0296): Predicted zinc-binding protein
  zur2 (Patl_0297): Zinc uptake regulation protein paralog
  Patl_0298: hypothetical protein
  yciC (Patl_0299): Putative metal chaperone, GTPase of COG0523 family
  PF08856 (Patl_0300): hypothetical protein
Operon PF11736
  Site: CTATTGATATGTTATAACATTTA at -67 (score 5.6)
  PF11736 (Patl_0305): lipoprotein, putative
Operon omr1
  Sites: AATTGGTTACAATATAACATAAC at -65 (score 5.5); TAAATGATACAATATAACATCAC at -36 (score 6.2)
  omr1 (Patl_0295): Zinc-regulated outer membrane receptor
Operon omr
  Site: TTGGTGTTATATTATAACATCAC at -55 (score 6.3)
  omr (Patl_3627): Zinc-regulated outer membrane receptor
Operon PF03203
  Site: TTGATGTTATATTATAACGTTCA at -45 (score 6.2)
  PF03203 (Patl_3486): MerC-like membrane protein

Regulon: Zur regulon
Biological process: Zinc homeostasis
Effector: Zinc ion, (Zn2+)
Regulator family: FUR
Regulator locus tag: Patl_0247, Patl_0297
Regulog: Zur - Alteromonadales
